N-acetylneuraminate degradation in Bacillus cereus (strain Q1)

Class: Amino-sugar metabolism

Sub-pathway: D-fructose 6-phosphate from N-acetylneuraminate
Step 5 of 5: Glucosamine-6-phosphate deaminase, gene nagB (BCQ_3844), UniProt B9IWR7, EC 3.5.99.6
  alpha-D-glucosamine 6-phosphate + H2O = beta-D-fructose 6-phosphate + NH4(+) [RHEA:12172]
  Function: Catalyzes the reversible isomerization-deamination of glucosamine 6-phosphate (GlcN6P) to form fructose 6-phosphate (Fru6P) and ammonium ion.
  Evidence for the pathway: by sequence model
